Predicted human protein complexes, hu.MAP 2.0, confidence level 5 of 5 (1 is the highest)

Complex 05828: UBE2E3, RNF220, RNF10
Complex 05831: IFNA8, TNNI3, IFNA4, IFNA7, TOR3A, OMA1, UBR3
Complex 05832: SH3PXD2A, ARL6IP1, TMEM208, FAM210B, ATP1B2, DHCR24, RABAC1, TM9SF1, CYB5R3, DERL2, SPOPL, SPOP, RTN4, RTN3, RTN2, ATL3
Complex 05833: GOLPH3L, ARL2BP, PBXIP1, PRMT9, PNKD, LSS
Complex 05834: SEPHS2, ZNF408, LTBP4, FBLN5, KRBA1, CCL22, CRIM1, FBN1, UROS
Complex 05836: CCDC124, FERMT1, HMGB2
Complex 05837: PLEKHA3, NR2E3, HAL
Complex 05841: PHGDH, CNN1, EPN2, EPN3
Complex 05844: SERPINA10, SLC25A35, TMEM108, IL12RB1, ACAD10, CRTAC1, POU2F2, TKTL1, ZMYM6, LPAR4, TPP1
Complex 05845: CTNNAL1, PAPOLG, USP5
Complex 05846: RAB3GAP1, RAB3GAP2, SIRT2, GPAM
Complex 05849: SLC30A7, TP53I13, SLC30A1, TIMM29, CHRNA9, CHEK1, NAT9
Complex 05851: NOL10, NAT10, NGDN, AATF
Complex 05852: PGRMC1, B3GNT3
Complex 05853: CEP162, PCLAF, YWHAH, SYBU, SNPH
Complex 05856: TNFRSF17, OTULINL, TARBP1, OPA3
Complex 05857: KBTBD6, PHKA2, DOK4
Complex 05864: NEUROG2, PABPC4, UAP1L1, SRP54, SRP19, SRP9
Complex 05866: GABARAP, TBC1D25, RWDD2A
Complex 05869: SIK1, SIK2
Complex 05871: NXF2;NXF2B, ZC3HC1, STOX2, DVL2, LNX1, NXF2
Complex 05878: CEP170B, BEGAIN, CEP170, PCYT1A, KIFC3, RUFY2, WDR62, KLHL9, RFWD3, FRAT2, CEP170P1
Complex 05879: XPNPEP3, ATP6AP2, SLC38A2, TCIRG1, BIRC7, MITD1, TMUB1, OSTM1, JPH1, TFRC
Complex 05881: METTL15, SCARF2, KLHL22, SDHAF1, SRGAP1, ATG4C, SCAF8, GLUD2, RBFA
Complex 05885: PTGER3, PPP1R15B
Complex 05891: SEMG2, MSS51, SEMG1, HACD1, NUPR1, POLL, SYN2
Complex 05892: IQGAP2, SUCLA2, MTAP
Complex 05893: TRAF2, LAMC3, TANK
Complex 05897: RASSF2, RASSF6, KDM3A, STK3, STK4, SAV1
Complex 05899: PPP1R13B, RASSF7, CEBPB
Complex 05902: ANKRD13B, RAP1GAP, GNAI1, GNAI2, GNAI3, GNAO1, GNA11, RGS14, RIC8A, GNG11, GNG10, RGS12, GNB3, GNB1, GNG5, GNB4, GNG7, GNG4
Complex 05905: ARHGAP24, CTNNBIP1, GSTK1, RBM45, DKK1, TK2
Complex 05909: MVB12A, GSTCD, BMP7, VWA8
Complex 05910: CADPS2, SAXO5
Complex 05914: C4orf46, ADCYAP1, RASSF2, RASSF6, RASSF1, KIF2B, KDM3A, STK3, STK4, SAV1
Complex 05920: ITPRIPL1, RETREG2, SLC35G2, HTR2C, EVPLL
Complex 05923: TMEM87B, SELENOT, GPR137, SLC9A1, GALNT7, LPAR1, ENPP4, MFSD8, EXTL2, GPR50, LMBR1, CERS4, HVCN1, MAS1, TESC, IPPK, SC5D, SYP
Complex 05925: ADIPOR1, SLC20A1, FLVCR1, USP22, USP3, PHF7, NT5E, RHOG, MICA
Complex 05926: RHOBTB1, BPIFB2, ZNF491, SPRR3, VASH1, FRMD1, CST5, LEG1, SCEL, CA6, LPO
Complex 05932: CCDC183, RABEP1, CEBPA, TEDC1, TMF1, RUNDC1